Relations of Homo sapiens MIRLET7A2 in Comparative Toxicogenomics Database, through Pathway Commons

MIRLET7A2 is affected by 17beta-estradiol [PMID 36828454]; benzo[a]pyrene [PMID 27901495]; sodium arsenite [PMID 28972549].